4 reactions in ModelSEED biochemistry, ordered through shared intermediates.

1. ATP:D-tagatose-6-phosphate 1-phosphotransferase (rxn02314): ATP + D-Tagatose 6-phosphate <=> ADP + H+ + D-Tagatose 1,6-biphosphate. EC 2.7.1.11, 2.7.1.144, 2.7.1.56; dG'0 -4.7 +/- 0.7 kcal/mol (openTECR)
2. D-tagatose 1,6-bisphosphate D-glyceraldehyde-3-phosphate-lyase (glycerone-phosphate-forming) (rxn00787): D-Tagatose 1,6-biphosphate <=> Glycerone-phosphate + Glyceraldehyde3-phosphate. EC 4.1.2.40; dG'0 5.6 +/- 0.5 kcal/mol (openTECR)
3. unnamed reaction (rxn43039): ATP + N-acetyl-D-galactosamine <=> ADP + H+ + N-Acetyl-D-galactosamine 6-phosphate. dG'0 -2.6 +/- 0.4 kcal/mol (eQuilibrator)
4. N-acetyl-D-galactosamine 6-phosphate amidohydrolase (rxn03504): H2O + N-Acetyl-D-galactosamine 6-phosphate <=> Acetate + D-Galactosamine 6-phosphate. EC 3.5.1.25; dG'0 -2.6 +/- 0.6 kcal/mol (eQuilibrator)

These steps belong to the MetaCyc pathway N-acetyl-D-galactosamine degradation.
Classes: Sugar Degradation; Carbohydrate Degradation; Degradation/Utilization/Assimilation
Contains: D-galactosamine and N-acetyl-D-galactosamine degradation